Operon: lepA to hemN operon
Species: Bacillus subtilis 168
Database: SubtiWiki

Genes in order:
1. lepA (BSU_25510): elongation factor 4
2. hemN (BSU_25500): anaerobic coproporphyrinogen III oxidase

Sigma factor: sigA
